Curated chemical-gene interactions, Comparative Toxicogenomics Database
Organism: Macaca

Interactions in context:
- the compound inhibits the reaction [Paraoxon results in decreased activity of ACHE protein] (PMID 29129799)
- the compound inhibits the reaction [Paraoxon results in decreased activity of BCHE protein] (PMID 29129799)

Compound: RS194B (MeSH C572498)
